# Trichloroethene
KEGG compound C06790
Also called: Trichloroethylene; TCE

Properties
Formula: C2HCl3
Exact mass: 129.9144
Mol weight: 131.38

Reactions
Tetrachloroethene + 2 H+ <=> Trichloroethene + Hydrochloric acid (R05499, EC 1.21.99.5)
Trichloroethene + 2 H+ <=> trans-1,2-Dichloroethene + Hydrochloric acid (R05500, EC 1.21.99.5)
Trichloroethene + 2 H+ <=> cis-1,2-Dichloroethene + Hydrochloric acid (R05501, EC 1.21.99.5)
Trichloroethene + Cl- + Acceptor <=> Tetrachloroethene + Reduced acceptor (R05753, EC 1.21.99.5)
Trichloroethene + NADPH + Oxygen + H+ <=> TCE epoxide + NADP+ + H2O (R07098, EC 1.14.13.25, 1.14.14.1)
Trichloroethene + NADPH + Oxygen + H+ <=> Chloral + NADP+ + H2O (R07099, EC 1.14.14.1, 1.14.14.-)
Trichloroethene + Glutathione <=> S-(1,2-Dichlorovinyl)glutathione + Hydrochloric acid (R07100, EC 2.5.1.18)
Trichloroethene + NADH + H+ + Oxygen <=> TCE epoxide + NAD+ + H2O (R09141, EC 1.14.13.25, 1.14.13.-)
Trichloroethene <=> Chloral (R09146, EC 1.14.-.-)
Trichloroethene <=> TCE epoxide (R09147, EC 1.14.-.-)
Trichloroethene + Oxygen + H2O + NADH + H+ <=> Glyoxylate + 3 Hydrochloric acid + NAD+ (R09151, EC 1.14.12.11)
Trichloroethene + Oxygen + 2 H2O + NADH + H+ <=> 2 Formate + 3 Hydrochloric acid + NAD+ (R09152, EC 1.14.12.11)

Pathways
Chloroalkane and chloroalkene degradation (map00625)
Metabolism of xenobiotics by cytochrome P450 (map00980)
Metabolic pathways (map01100)
Microbial metabolism in diverse environments (map01120)
Chemical carcinogenesis - receptor activation (map05207)

Classification
Anatomical Therapeutic Chemical (ATC) classification > N NERVOUS SYSTEM > N01 ANESTHETICS > N01A ANESTHETICS, GENERAL > N01AB Halogenated hydrocarbons > N01AB05 Trichloroethylene

Comment
ATC code: N01AB05

Cross-references
CAS: 79-01-6
PubChem: 9010
PDB-CCD: TCV[PDBj]
NIKKAJI: J4.408C
